MNXR193449: reaction in the MetaNetX namespace

Reaction: 2 an oxidized b-type cytochrome (MNXM726594) + 4alpha-formyl-4beta,14alpha-dimethyl-9beta,19-cyclo-5alpha-cholest-24-en-3beta-ol (MNXM746886) + 2 H2O (WATER) = 2 a reduced b-type cytochrome (MNXM726611) + O2 (MNXM735438) + 4alpha-hydroxymethyl-4beta,14alpha-dimethyl-9beta,19-cyclo-5alpha-cholest-24-en-3beta-ol (MNXM746885)
Not balanced or not checked.
Compounds:
- an oxidized b-type cytochrome (MNXM726594; metacycM:Cytochromes-B-Oxidized), C34H30FeN4O4*, charge -1, SMILES [*][Fe-]123N4C5=CC6=[N+]1C(=CC1=C(C=C)C(C)=C(C=C7C(C)=C(CCC(=O)[O-])C(=[N+]72)C=C4C(CCC(=O)[O-])=C5C)N13)C(C)=C6C=C
- 4alpha-formyl-4beta,14alpha-dimethyl-9beta,19-cyclo-5alpha-cholest-24-en-3beta-ol (MNXM746886; chebi:142845), C30H48O2, charge 0, SMILES CC(C)=CCC[C@@H](C)[C@H]1CC[C@@]2(C)[C@@H]3CC[C@H]4[C@](C)(C=O)[C@@H](O)CC[C@@]45C[C@@]35CC[C@]12C
- H2O (WATER; mnx:WATER), H2O, charge 0, SMILES [H]O[H]
- a reduced b-type cytochrome (MNXM726611; metacycM:Cytochromes-B-Reduced), C34H30FeN4O4*, charge -2, SMILES [*][Fe-2]123N4C5=CC6=[N+]1C(=CC1=C(C=C)C(C)=C(C=C7C(C)=C(CCC(=O)[O-])C(=[N+]72)C=C4C(CCC(=O)[O-])=C5C)N13)C(C)=C6C=C
- O2 (MNXM735438; chebi:15379), O2, charge 0, SMILES O=O
- 4alpha-hydroxymethyl-4beta,14alpha-dimethyl-9beta,19-cyclo-5alpha-cholest-24-en-3beta-ol (MNXM746885; chebi:142844), C30H50O2, charge 0, SMILES CC(C)=CCC[C@@H](C)[C@H]1CC[C@@]2(C)[C@@H]3CC[C@H]4[C@](C)(CO)[C@@H](O)CC[C@@]45C[C@@]35CC[C@]12C

The same reaction in each source database:
- MetaCyc RXN-21827: (3beta,9beta)-4alpha-demethyl-4alpha-methylhydroxy-9,19-cyclolanost-24-en-3-ol + 2 a ferrocytochrome b5 + dioxygen + 2 H+ => (3beta,9beta)-4alpha-demethyl-4alpha-formyl-9,19-cyclolanost-24-en-3-ol + 2 a ferricytochrome b5 + 2 H2O
